ModelSEED biochemistry: EC 3.3.1

7 reactions.

H2O + S-Adenosyl-homocysteine <=> Homocysteine + Adenosine
  S-Adenosyl-L-homocysteine hydrolase, rxn00141; EC 3.3.1.1; dG'0 8.3 +/- 0.0 kcal/mol (openTECR); KEGG R00192; MetaCyc ADENOSYLHOMOCYSTEINASE-RXN; BiGG AHC, AHCi, SAH1; Rhea 21708, 21709, 21710, 21711; also called Adenosylhomocysteinase; AdoHcyase; S-adenosylhomocysteinase; S-adenosylhomocysteine hydrolase (ambiguous)
Adenosine + Selenohomocysteine => H2O + Se-Adenosylselenohomocysteine
  Se-Adenosylselenohomocysteine hydrolase, rxn03378; EC 3.3.1.1; KEGG R04936
H2O + S-Adenosyl-homocysteine <=> Homocysteine + Adenosine
  S-adenosyl-L-homocysteine hydrolase, rxn27683; EC 3.3.1.1; dG'0 8.3 +/- 0.0 kcal/mol (openTECR); KEGG R00192; MetaCyc ADENOSYLHOMOCYSTEINASE-RXN; BiGG AHC, AHCi, SAH1; Rhea 21708, 21709, 21710, 21711; also called Adenosylhomocysteinase; AdoHcyase; S-adenosylhomocysteinase; S-adenosylhomocysteine hydrolase (ambiguous); obsolete duplicate of rxn00141, rxn30600, rxn33400
H2O + S-Adenosyl-homocysteine <=> Homocysteine + Adenosine
  ADENOSYLHOMOCYSTEINASE-RXN, rxn30600; EC 3.3.1.1; dG'0 8.3 +/- 0.0 kcal/mol (openTECR); KEGG R00192; MetaCyc ADENOSYLHOMOCYSTEINASE-RXN; BiGG AHC, AHCi, SAH1; Rhea 21708, 21709, 21710, 21711; also called Adenosylhomocysteinase; AdoHcyase; S-Adenosyl-L-homocysteine hydrolase; S-adenosyl-L-homocysteine hydrolase; obsolete duplicate of rxn00141, rxn27683, rxn33400
H2O + S-Adenosyl-homocysteine <=> Homocysteine + Adenosine
  Adenosylhomocysteinase, rxn33400; EC 3.3.1.1; dG'0 8.3 +/- 0.0 kcal/mol (openTECR); KEGG R00192; MetaCyc ADENOSYLHOMOCYSTEINASE-RXN; BiGG AHC, AHCi, SAH1; Rhea 21708, 21709, 21710, 21711; also called AdoHcyase; S-Adenosyl-L-homocysteine hydrolase; S-adenosyl-L-homocysteine hydrolase; S-adenosylhomocysteinase; obsolete duplicate of rxn00141, rxn27683, rxn30600
H2O + S-Adenosyl-homocysteine <=> Adenosine + Homocysteine
  S-Adenylhomocysteine Hydrolase, rxn33978; EC 3.3.1.1; dG'0 8.3 +/- 0.0 kcal/mol (openTECR)
H2O + S-Adenosyl-L-methionine <=> H+ + 5-Methylthioadenosine + L-Homoserine
  S-Adenosyl-L-methionine hydrolase, rxn00125; EC 3.3.1.2; KEGG R00175; MetaCyc ADENOSYLMETHIONINE-HYDROLASE-RXN; Rhea 14645, 14646, 14647, 14648; also called S-adenosylmethionine cleaving enzyme; adenosylmethionine hydrolase; adenosylmethionine lyase; methylmethionine-sulfonium-salt hydrolase